Left side:
- estrone 3-sulfate [estrone 3-sulfate(1−)] (outside): CHEBI:60050; formula C18H21O5S, charge -1; SMILES C[C@]12CC[C@@H]3c4ccc(OS(=O)(=O)[O-])cc4CC[C@H]3[C@@H]1CCC2=O
- glutarate [glutarate(2−)] (inside): CHEBI:30921; formula C5H6O4, charge -2; SMILES O=C([O-])CCCC(=O)[O-]
Right side:
- estrone 3-sulfate [estrone 3-sulfate(1−)] (inside): CHEBI:60050; formula C18H21O5S, charge -1; SMILES C[C@]12CC[C@@H]3c4ccc(OS(=O)(=O)[O-])cc4CC[C@H]3[C@@H]1CCC2=O
- glutarate [glutarate(2−)] (outside): CHEBI:30921; formula C5H6O4, charge -2; SMILES O=C([O-])CCCC(=O)[O-]
Reaction SMILES (left to right): [H][C@@]12CCC3=C(C=CC(OS(=O)(=O)[O-])=C3)[C@@]1([H])CC[C@]1(C)C(=O)CC[C@@]21[H].O=C([O-])CCCC(=O)[O-]>>[H][C@@]12CCC3=C(C=CC(OS(=O)(=O)[O-])=C3)[C@@]1([H])CC[C@]1(C)C(=O)CC[C@@]21[H].O=C([O-])CCCC(=O)[O-]
Status: approved, transport across a membrane, chemically balanced.

Enzymes curated in Swiss-Prot (14 proteins, 9 organisms):
- Homo sapiens (Human): SLC22A24, Steroid transmembrane transporter SLC22A24 (Q8N4F4; experimental; PMID:31553721); SLC22A8, Organic anion transporter 3 (Q8TCC7; experimental; PMID:14586168, PMID:15846473, PMID:15864504, PMID:31553721); SLC22A11, Solute carrier family 22 member 11 (Q9NSA0; experimental; PMID:15037815, PMID:17229912)
- Macaca fascicularis (Crab-eating macaque) (Cynomolgus monkey): SLC22A8, Organic anion transporter 3 (Q4W8A2; experimental; PMID:15846473)
- Mus musculus (Mouse): Slc22a8, Organic anion transporter 3 (O88909; experimental; PMID:17220594, PMID:12011098, PMID:15075193, PMID:21325432)
- Rattus norvegicus (Rat): Slc22a24, Steroid transmembrane transporter SLC22A24 (Q76M99; curator inference; PMID:16079298, PMID:31553721); Slc22a8, Organic anion transporter 3 (Q9R1U7; experimental; PMID:12488248, PMID:10224140, PMID:12660303)
- Equus caballus (Horse): SLC22A24, Steroid transmembrane transporter SLC22A24 (A0A3Q2IDB4; curator inference; PMID:31553721)
- Microcebus murinus (Gray mouse lemur) (Lemur murinus): SLC22A24, Steroid transmembrane transporter SLC22A24 (A0A8B7HA97; curator inference; PMID:31553721)
- Oryctolagus cuniculus (Rabbit): SLC22A24, Steroid transmembrane transporter SLC22A24 (G1SZD9; curator inference; PMID:31553721); SLC22A8, Organic anion transporter 3 (Q8HY24; by similarity)
- Pongo abelii (Sumatran orangutan) (Pongo pygmaeus abelii): SLC22A8, Organic anion transporter 3 (Q5R9C4; by similarity); SLC22A24, Steroid transmembrane transporter SLC22A24 (Q5RC45; by similarity)
- Sus scrofa (Pig): SLC22A8, Organic anion transporter 3 (Q70BM6; curator inference; PMID:15820748)

Literature: PMID:31553721, PMID:15846473, PMID:15037815, PMID:17229912

These participants make up RHEA:72151: estrone 3-sulfate(out) + glutarate(in) = estrone 3-sulfate(in) + glutarate(out)
Specific form of: estrone 3-sulfate(out) + a dicarboxylate(in) = estrone 3-sulfate(in) + a dicarboxylate(out) (RHEA:72447)
